Caption: miRNA-mediated control of Treg-cell development. Thymic-derived Treg-cell development begins at the CD4 SP stage of development and proceeds via one of two different pathways. The first Treg precursors to arise are the CD25+ population. CD25+ precursors require strong TCR signals and IL-2 signaling to mature into CD25+Foxp3+ Tregs. The alternative pathway of Treg-cell development is characterized by the generation of Foxp3+ precursors. Foxp3+ precursors develop from comparably weaker TCR signals to CD25+ precursors and share little TCR repertoire overlap. As they mature into Tregs they upregulate CD25 and require both IL-4 and IL-15 signaling. Mature Tregs emigrate from the thymus to join the peripheral T cell pool. Total (Dicer/Drosha) and individual miRNAs acting on distinct developmental transitions are indicated. Single positive (SP) and T cell receptor (TCR).
Paper: Development of Unconventional T Cells Controlled by MicroRNA. Samantha J. Winter, et al. Front Immunol. 2019;10:2520. PMC6820353, Figure 3
Pathway figure: miRNA-mediated control of Treg-cell development
